One subsystem of OptFlux repository model iAbaylyiV4, a genome-scale metabolic model of Acinetobacter baylyi ADP1: 1 reaction and 1 gene.
The model file names no subsystems; reactions are grouped by the subsystem or pathway that their identifiers have in BiGG, VMH, KEGG or MetaCyc, so a group may be only a fragment of its pathway.

1. butyryl-coa dehydrogenase
   fad + butanoyl-coa -> crotonyl-coa + fadh2  (cytosol)
   Genes: ACIAD_RS06520 [ACIAD1412]

Subsystem: pyruvate fermentation to butanoate